Glycolysis in Leptospira borgpetersenii serovar Hardjo-bovis (strain L550)

Class: Carbohydrate degradation

Sub-pathway: D-glyceraldehyde 3-phosphate and glycerone phosphate from D-glucose
Step 2 of 4: Glucose-6-phosphate isomerase, gene pgi (LBL_2480), UniProt Q04YI9, EC 5.3.1.9
  alpha-D-glucose 6-phosphate = beta-D-fructose 6-phosphate [RHEA:11816]
  Location: Cytoplasm
  Evidence for the pathway: by sequence model

Sub-pathway: D-glyceraldehyde 3-phosphate from glycerone phosphate
Step 1 of 1: Triosephosphate isomerase, gene tpiA (LBL_1269), UniProt Q052H8, EC 5.3.1.1
  D-glyceraldehyde 3-phosphate = dihydroxyacetone phosphate [RHEA:18585]
  Location: Cytoplasm
  Evidence for the pathway: by sequence model

Sub-pathway: pyruvate from D-glyceraldehyde 3-phosphate
Step 2 of 5: Phosphoglycerate kinase, gene pgk (LBL_1270), UniProt Q052H7, EC 2.7.2.3
  (2R)-3-phosphoglycerate + ATP = (2R)-3-phospho-glyceroyl phosphate + ADP [RHEA:14801]
  Location: Cytoplasm
  Evidence for the pathway: by sequence model
Step 4 of 5: Enolase, gene eno (LBL_1785), UniProt Q050L5, EC 4.2.1.11
  (2R)-2-phosphoglycerate = phosphoenolpyruvate + H2O [RHEA:10164]
  Cofactors: Mg(2+)
  Location: Cytoplasm. Secreted. Cell surface
  Evidence for the pathway: by sequence model
